HDAC4: pathway-derived functional interactions
Reactome functional interaction network. Organism: Homo sapiens.

HDAC4 acts on [activation, same complex, shared input] MEF2C.
HDAC4 acts on [catalysis, shared input] SUMO2, SUMO3.
HDAC4 acts on [catalysis] NR1H2, NR1H3.
HDAC4 acts on and is acted on by [activation, catalysis, same complex, same reaction, shared input] UBE2I.
HDAC4 is acted on by [activation, catalysis] NUP153, NUP210, RANBP2.
HDAC4 is acted on by [activation, same complex, shared input] SUMO1.
HDAC4 is acted on by [activation] PP7052, RANGAP1.
HDAC4 is acted on by [catalysis] AAAS, NDC1, NUP107, NUP133, NUP155, NUP160, NUP188, NUP205, NUP214, NUP35, NUP37, NUP42, NUP43, NUP50, NUP54, NUP58, NUP62, NUP85, NUP88, NUP93, NUP98, POM121, POM121C, RAE1, SEC13, SEH1L, TPR.
HDAC4 is acted on by [expression control] BCL6, PBX3.
HDAC4 is functionally linked, without direction, to [same complex, same reaction, shared input] HDAC3, NCOR2.
HDAC4 is functionally linked, without direction, to [same complex, shared input] ANKRA2, BRD2, CBFB, CCND1, ESR1, GATA1, MEF2D, RAN, RFXANK, RUNX2, RUNX3, SIRT1, SRF, XPO1, YWHAB, YWHAE.
HDAC4 is inhibited by (-) [inhibition] CAMK4.